Type: synthetic organic

Targets:
1. B-Raf proto-oncogene, serine/threonine kinase [BRAF] (inhibitor, inhibition; pIC50 5.7; human; PMID 34699203)
2. TNNI3 interacting kinase [TNNI3K] (inhibitor, inhibition; pIC50 8.0; human; PMID 34699203)
3. TNNI3 interacting kinase [Tnni3k] (inhibitor, inhibition; pKi 7.9; mouse; PMID 34699203)
4. TNNI3 interacting kinase [TNNI3K] (inhibitor, inhibition; pKi 9.3; human; PMID 34699203)

Ligand: GSK329